Changes and significance of gut microbiota in children with focal epilepsy before and after treatment
Changes and significance of gut microbiota in children with focal epilepsy before and after treatment. Changci Zhou, et al. Front Cell Infect Microbiol. 2022;12:965471. PMC9671114, F6

level 3 Metabolic pathway analysis based on a pairwise comparison among the three groups. (A) Comparison between the pre-treatment subgroup and the control group. (B) Comparison between the pre-treatment subgroup and the post-treatment subgroup. (C) Comparison between the post-treatment subgroup and the control subgroup. (D, E) Differences in alanine, aspartate, glutamate metabolism, and differences in citrate cycle (TCA cycle), respectively. *FDR<0.05, **FDR<0.01, ***FDR<0.001. Red: upregulation. D: pre-treatment group, S: post-treatment group, J: control group.

Possible Homo sapiens genes, matched automatically to the figure's text: NAGA, BAD, SI, XS, MAL
Possible Mus musculus genes, matched automatically to the figure's text: Naga, Bad, Das, da, Mal, am
